Reaction: Xanthine <-> Xanthine (SABIO-RK)

Arabidopsis thaliana: enzyme, UPS5 (Q93Z75). Source: Comparative studies on Ureide Permeases in Arabidopsis thaliana and analysis of two alternative splice variants of AtUPS5 (PMID 16738859).
  - Xanthine => Xanthine
Arabidopsis thaliana: enzyme, UPS1 (Q9ZPR7). Source: Comparative studies on Ureide Permeases in Arabidopsis thaliana and analysis of two alternative splice variants of AtUPS5 (PMID 16738859).
  - Xanthine => Xanthine
Arabidopsis thaliana: enzyme, UPS2 (Q9ZQ89). Source: Comparative studies on Ureide Permeases in Arabidopsis thaliana and analysis of two alternative splice variants of AtUPS5 (PMID 16738859).
  - Xanthine => Xanthine